Reaction: 10 GDP + (alpha-D-mannosyl)3-beta-D-mannosyl-diacetylchitodiphosphodolichol, human uterine homolog = 10 GDP-alpha-D-mannose + (alpha-D-mannosyl)2-beta-D-mannosyl-diacetylchitobiosyldiphosphodolichol, human uterine homolog
Not balanced or not checked.
Compounds:
- GDP (MNXM1103285; chebi:58189), C10H12N5O11P2, charge -3, SMILES NC1=NC2=C(N=CN2[C@@H]2O[C@H](COP(=O)([O-])OP(=O)([O-])[O-])[C@@H](O)[C@H]2O)C(=O)N1
- (alpha-D-mannosyl)3-beta-D-mannosyl-diacetylchitodiphosphodolichol, human uterine homolog (MNXM9446; biggM:m3mpdol_U)
- GDP-alpha-D-mannose (MNXM1104188; chebi:57527), C16H23N5O16P2, charge -2, SMILES NC1=NC2=C(N=CN2[C@@H]2O[C@H](COP(=O)([O-])OP(=O)([O-])O[C@H]3O[C@H](CO)[C@@H](O)[C@H](O)[C@@H]3O)[C@@H](O)[C@H]2O)C(=O)N1
- (alpha-D-mannosyl)2-beta-D-mannosyl-diacetylchitobiosyldiphosphodolichol, human uterine homolog (MNXM9444; biggM:m2mpdol_U)

The same reaction in each source database:
- BiGG: GDP C10H12N5O11P2 + H+ + 0.1 (alpha-D-mannosyl)3-beta-D-mannosyl-diacetylchitodiphosphodolichol, human uterine homolog = GDP-D-mannose + 0.1 (alpha-D-mannosyl)2-beta-D-mannosyl-diacetylchitobiosyldiphosphodolichol, human uterine homolog

Names: Glycolipid 1,2-alpha-D-mannosyltransferase (uterus)

Source identifiers: BiGG G12MT1_U
MetaNetX MNXR143112
